MNXR159517: reaction in the MetaNetX namespace

Reaction: 5-(methylthio)-2,3-dioxopentyl phosphate (MNXM1092748) + phosphate (MNXM9) = 5-(methylthio)-2,3-dioxopentyl phosphate (MNXM1093331) + H2O (WATER)
Not balanced or not checked.

The same reaction in each source database:
- BiGG M5DPP: 2 H+ + Phosphate + 5-(methylthio)-2,3-dioxopentyl phosphate = H2O H2O + 5-(methylthio)-2,3-dioxopentyl phosphate
